L-lysine biosynthesis via DAP pathway in Bacteroides fragilis (strain YCH46)

Class: Amino-acid biosynthesis

Sub-pathway: LL-2,6-diaminopimelate from (S)-tetrahydrodipicolinate (aminotransferase route)
Step 1 of 1: LL-diaminopimelate aminotransferase, gene dapL (BF2643), UniProt Q64SY6, EC 2.6.1.83
  (2S,6S)-2,6-diaminopimelate + 2-oxoglutarate = (S)-2,3,4,5-tetrahydrodipicolinate + L-glutamate + H2O + H(+) [RHEA:23988]
  Cofactors: pyridoxal 5'-phosphate
  Evidence for the pathway: by sequence model

Sub-pathway: DL-2,6-diaminopimelate from LL-2,6-diaminopimelate
Step 1 of 1: Diaminopimelate epimerase, gene dapF (BF2642), UniProt Q64SY7, EC 5.1.1.7
  (2S,6S)-2,6-diaminopimelate = meso-2,6-diaminopimelate [RHEA:15393]
  Location: Cytoplasm
  Function: Catalyzes the stereoinversion of LL-2,6-diaminopimelate (L,L-DAP) to meso-diaminopimelate (meso-DAP), a precursor of L-lysine and an essential component of the bacterial peptidoglycan.
  Evidence for the pathway: by sequence model
